Complex: GluA1-GluA2 AMPA receptor complex
Organism: Homo sapiens
Complex Portal accession: CPX-8767
Also called: AMPA (a-amino-3-hydroxy-5-methyl-4-isoxazolepropionic acid) receptor (AMPAR); GluRA-GluRB receptor complex; AMPA-selective glutamate receptor complex; GluR1-GluR2 receptor complex; Glutamate receptor complex; GluRK1-GluRK2 receptor complex
Assembly: Heterotetramer

Ligand-gated ion channel implicated in nearly all aspects of development and function of the central nervous system (CNS). Post-synaptic ionotropic transmembrane receptor which increases membrane permeability for sodium, calcium, and potassium. Mediates the majority of excitatory synaptic transmissions upon binding to the excitatory neurotransmitter L-glutamate released from the presynapse of an adjacent cell. Activation of AMPARs induces depolarization of the postsynaptic membrane to mediate rapid synaptic signaling and precise information transfer at synapses. Assemble into tetramers in various combinations from four key subunits, GluA1 to GluA4. The GluA1/A2 heterodimer, dominant throughout the forebrain, is selectively recruited during long-term potentiation (LTP) at the key hippocampal synapse, CA3-CA1. The hippocampus is particularly vulnerable to AMPAR-mediated delayed neuronal death (DND) following ischemic stroke.

Properties: Binding sites for pore blockers lie within the transmembrane ion channel whereas, the binding sites for modulators of receptor desensitization and deactivation lie within the ligand-binding domain (LBD). LBDs, described as bilobate clamshell structures, coordinate L-glutamate and competitive antagonists in their interlobe cleft, and are arranged as two heterodimeric pairs that adopt the characteristic resting-state AMPARs conformation. LBD dimers associate to form a gating ring that opens in an iris-like fashion upon receptor activation.

Gene Ontology: AMPA glutamate receptor complex (GO:0032281); Schaffer collateral - CA1 synapse (GO:0098685); postsynaptic membrane (GO:0045211); glutamate binding (GO:0016595); ionotropic glutamate receptor signaling pathway (GO:0035235); AMPA glutamate receptor activity (GO:0004971)

Components:
- GRIA1 (Glutamate receptor 1, UniProt P42261), 2 copies
- GRIA2 (Glutamate receptor 2, UniProt P42262), 2 copies

Ligands: (S)-AMPA (CHEBI:34018); Quisqualic acid (CHEBI:8734); L-glutamate(1−) (CHEBI:29985)
Reactome: R-HSA-9620486
Evidence: biological system reconstruction evidence based on orthology evidence used in manual assertion (ECO:0005544)
References: PMID 30872532, PMID 17506699, PMID 33450848, PMID 34079129